De novo purine biosynthesis is essential for S
Profiling of genetic determinants required for fitness of community-associated methicillin-resistant Staphylococcus aureus in human blood. Nader Abdelmalek, et al. Microbiol Spectr. 2026 Jun;14(6). PMC13227979, F3

De novo purine biosynthesis is essential for S. aureus fitness in human blood. (A) Schematic representation of the de novo purine biosynthesis pathway. Genes are color-coded to indicate fitness, with orange for reduced fitness in blood, blue for essential genes under standard conditions, and white for genes without a significant effect. (B) Competitive assay of purA and purB transposon mutants relative to the WT strain during ex vivo survival in human blood. Individual data values correspond to biological replicates, shown as mean ± SD. The dashed line marks the cut-off log10CI equal to −1. Statistical significance was assessed using a two-tailed unpaired Welch’s t-test. Adjusted P values: *P < 0.05, ***P < 0.001

Possible Homo sapiens genes, matched automatically to the figure's text: PURB, ADK, PURA
